Nesfatin-1 protects dopaminergic neurons against MPP+/MPTP-induced neurotoxicity through the C-Raf–ERK1/2-dependent anti-apoptotic pathway
Nesfatin-1 protects dopaminergic neurons against MPP+/MPTP-induced neurotoxicity through the C-Raf–ERK1/2-dependent anti-apoptotic pathway. Xiao-Li Shen, et al. Sci Rep. 2017;7:40961. PMC5247731, Figure 8

By binding to its G-protein coupled receptor and activating the C-Raf-ERK1/2 signaling cascade, nesfatin-1 antagonizes MPP+-induced apoptosis induced by mitochondrial dysfunction in dopaminergic neurons by preventing collapse of the ΔΨm, inhibiting cytochrome C releasing from the mitochondria into the cytoplasm, interacting with Apaf-1 and caspase-9, abolishing caspase-3 activation, and attenuating karyorrhexis. (Apaf-1: apoptosis protease activating factor, ERK1/2: extracellular signal-regulated protein kinase 1/2, MPP+:1-methyl-4-phenylpyridillium ion, ΔΨm: mitochondrial transmembrane potential).

Automatic matches of the figure's words to Homo sapiens gene names (unchecked): MAPK3, CASP1, CASP2, CASP14, CASP10, RAF1, MAPK1, CASP12, CASP3, CASP4, CASP5, APAF1, CASP7, CASP8, CASP9, CASP6
